Aminosugar Metabolism in Helicobacter pylori 26695
Subsystem of iIT341, a genome-scale metabolic model of Helicobacter pylori 26695. It holds 7 reactions and 5 genes.

1. Glutamine-fructose-6-phosphate transaminase, EC 2.6.1.16
   D-Fructose 6-phosphate + L-Glutamine -> D-Glucosamine 6-phosphate + L-Glutamate  (cytosol)
   Genes: HP1532

2. Phosphoglucosamine mutase, EC 5.4.2.10
   D-Glucosamine 1-phosphate <-> D-Glucosamine 6-phosphate  (cytosol)
   Genes: glmM

3. Glucosamine-1-phosphate N-acetyltransferase, EC 2.3.1.4, 2.3.1.157
   Acetyl-CoA + D-Glucosamine 1-phosphate -> N-Acetyl-D-glucosamine 1-phosphate + Coenzyme A + H+  (cytosol)
   Genes: glmU

4. UDP-N-acetylglucosamine diphosphorylase, EC 2.7.7.23
   N-Acetyl-D-glucosamine 1-phosphate + H+ + UTP -> Diphosphate + UDP-N-acetyl-D-glucosamine  (cytosol)
   Genes: glmU

5. UDP-N-acetylglucosamine 1-carboxyvinyltransferase, EC 2.5.1.7
   Phosphoenolpyruvate + UDP-N-acetyl-D-glucosamine -> Phosphate + UDP-N-acetyl-3-O-(1-carboxyvinyl)-D-glucosamine  (cytosol)
   Genes: HP0648

6. UDP-N-acetylenolpyruvoylglucosamine reductase, EC 1.3.1.98
   H+ + Nicotinamide adenine dinucleotide phosphate - reduced + UDP-N-acetyl-3-O-(1-carboxyvinyl)-D-glucosamine -> Nicotinamide adenine dinucleotide phosphate + UDP-N-acetylmuramate  (cytosol)
   Genes: murB

7. UAGDP2
   D-Glucosamine 1-phosphate + H+ + UTP -> Diphosphate + UDP-glucosamine  (cytosol)
   Genes: glmU

Genes: HP1532, glmU, glmM, HP0648, murB